One subsystem of iCHOv1_DG44, a genome-scale metabolic model of Cricetulus griseus: 26 reactions and 8 genes.
The model file names no subsystems; reactions are grouped by the subsystem or pathway that their identifiers have in BiGG, VMH, KEGG or MetaCyc, so a group may be only a fragment of its pathway.

reaction | equation | compartment | EC | gene rule | PMID
Alpha-L-iduronidase, lysosomal | H2O + Heparan sulfate, degradation product 4 => Heparan sulfate, degradation product 5 + L-Iduronate | lysosome | - | Idua | -
N-acetylglucosamine-6-sulfatase, lysosomal | H2O + Heparan sulfate, degradation product 5 <=> H+ + Heparan sulfate, degradation product 6 + Sulfate | lysosome | - | Gns | -
Heparan-N-sulfatase, lysosomal | H2O + Heparan sulfate, degradation product 6 => H+ + Heparan sulfate, degradation product 7 + Sulfate | lysosome | - | Sgsh | -
Heparan-glucosaminide N-acetyltransferase, lysosomal | Acetyl-CoA [cytosol] + Heparan sulfate, degradation product 7 [lysosome] => CoA [cytosol] + H+ [lysosome] + Heparan sulfate, degradation product 8 [lysosome] | several | - | Hgsnat | -
Alpha-N-acetylglucosaminidase, lysosomal | H2O + Heparan sulfate, degradation product 8 => N-Acetyl-D-glucosamine + Heparan sulfate, degradation product 9 | lysosome | - | Naglu | -
Beta-glucuronidase, lysosomal | H2O + Heparan sulfate, degradation product 9 => D-Glucuronate + Heparan sulfate, degradation product 10 | lysosome | - | Hpse or Gusb | -
N-acetylglucosamine-3-sulfatase, lysosomal | H2O + Heparan sulfate, degradation product 10 <=> H+ + Heparan sulfate, degradation product 11 + Sulfate | lysosome | - | - | -
N-acetylglucosamine-6-sulfatase, lysosomal | H2O + Heparan sulfate, degradation product 11 <=> H+ + Heparan sulfate, degradation product 12 + Sulfate | lysosome | - | Gns | -
Heparan-N-sulfatase, lysosomal | H2O + Heparan sulfate, degradation product 12 => H+ + Heparan sulfate, degradation product 13 + Sulfate | lysosome | - | Sgsh | -
Heparan-glucosaminide N-acetyltransferase, lysosomal | Acetyl-CoA [cytosol] + Heparan sulfate, degradation product 13 [lysosome] => CoA [cytosol] + H+ [lysosome] + Heparan sulfate, degradation product 14 [lysosome] | several | - | Hgsnat | -
Alpha-N-acetylglucosaminidase, lysosomal | H2O + Heparan sulfate, degradation product 14 => N-Acetyl-D-glucosamine + Heparan sulfate, degradation product 15 | lysosome | - | Naglu | -
Iduronate-2-sulfatase, lysosomal | H2O + Heparan sulfate, degradation product 15 => H+ + Heparan sulfate, degradation product 16 + Sulfate | lysosome | - | Ids | -
Alpha-L-iduronidase, lysosomal | H2O + Heparan sulfate, degradation product 16 => Heparan sulfate, degradation product 17 + L-Iduronate | lysosome | - | Idua | -
N-acetylglucosamine-3-sulfatase, lysosomal | H2O + Heparan sulfate, degradation product 17 <=> H+ + Heparan sulfate, degradation product 18 + Sulfate | lysosome | - | - | -
Heparan-N-sulfatase, lysosomal | H2O + Heparan sulfate, degradation product 18 => H+ + Heparan sulfate, degradation product 19 + Sulfate | lysosome | - | Sgsh | -
Heparan-glucosaminide N-acetyltransferase, lysosomal | Acetyl-CoA [cytosol] + Heparan sulfate, degradation product 19 [lysosome] => CoA [cytosol] + H+ [lysosome] + Heparan sulfate, degradation product 20 [lysosome] | several | - | Hgsnat | -
Alpha-N-acetylglucosaminidase, lysosomal | H2O + Heparan sulfate, degradation product 20 => N-Acetyl-D-glucosamine + Heparan sulfate, degradation product 21 | lysosome | - | Naglu | -
Iduronate-2-sulfatase, lysosomal | H2O + Heparan sulfate, degradation product 21 => H+ + Heparan sulfate, degradation product 22 + Sulfate | lysosome | - | Ids | -
Alpha-L-iduronidase, lysosomal | H2O + Heparan sulfate, degradation product 22 => Heparan sulfate, degradation product 23 + L-Iduronate | lysosome | - | Idua | -
N-acetylglucosamine-3-sulfatase, lysosomal | H2O + Heparan sulfate, degradation product 23 <=> H+ + Heparan sulfate, degradation product 24 + Sulfate | lysosome | - | - | -
Alpha-N-acetylglucosaminidase, lysosomal | H2O + Heparan sulfate, degradation product 24 => N-Acetyl-D-glucosamine + Heparan sulfate, degradation product 25 | lysosome | - | Naglu | -
Degradation of proteoglycan linkage region, lysosomal | 3 H2O + Heparan sulfate, degradation product 25 => 2 D-Galactose + D-Glucuronate + D-Xylose | lysosome | - | - | -
N-acetylglucosamine-6-sulfatase, lysosomal | H2O + Heparan sulfate, free chain <=> H+ + Heparan sulfate, degradation product 1 + Sulfate | lysosome | - | Gns | -
Heparan-N-sulfatase, lysosomal | H2O + Heparan sulfate, degradation product 1 => H+ + Heparan sulfate, degradation product 2 + Sulfate | lysosome | - | Sgsh | -
Heparan-glucosaminide N-acetyltransferase, lysosomal | Acetyl-CoA [cytosol] + Heparan sulfate, degradation product 2 [lysosome] => CoA [cytosol] + H+ [lysosome] + Heparan sulfate, degradation product 3 [lysosome] | several | - | Hgsnat | -
Heparan sulfate proteoglycan protease, lysosome (endosome) | H2O + Heparan sulfate proteoglycan => Protein-linked serine residue (glycosaminoglycan attachment site) + Heparan sulfate, free chain | lysosome | - | - | -

Genes: Hpse, Gusb, Naglu, Sgsh, Hgsnat, Idua, Ids, Gns

Subsystem: Heparan sulfate degradation